Ortholog: FrmR/RcnR family transcriptional regulator, repressor of frmRAB operon
KEGG ortholog K23239
Symbol: frmR

Functional classification
* KEGG Orthology (KO) > Brite Hierarchies > Protein families: genetic information processing > Transcription factors
* Transcription factors > Prokaryotic type > Other transcription factors > Others

Genes in model organisms
* Escherichia coli K-12 MG1655: frmR

Cross-references
* COG: COG1937

References
* Herring CD and Blattner FR. Global transcriptional effects of a suppressor tRNA and the inactivation of the regulator frmR. J Bacteriol 186:6714-20 (2004) doi:10.1128/JB.186.20.6714-6720.2004
